Pathway figure: Smoking induces sex-specific changes in the small airway proteome
Paper: Smoking induces sex-specific changes in the small airway proteome. Spela Kokelj, et al. Respir Res. 2021;22:234. PMC8385797, F5
Candidate Homo sapiens genes, from OCR of the figure and alias matching: C3, C5, CD55, FH, FSTL3, SPOCK2
Candidate Mus musculus genes, from OCR of the figure and alias matching: C3, Cd55, fh, Fstl3, Spock2

Caption: A model of the effects of cigarette smoke on the small airway protein profile. A Cigarette smoke consists of gaseous and particulate matter (tar) phase and the ROS in cigarette smoke induce oxidative stress. B Particulate matter causes an increase in ferritin levels in RTLF and affects fibrinogen and plasma kallikrein levels. Plasma kallikrein plays a role in the contact activation, coagulation and the alternative complement pathway. C Oxidative stress causes cell damage or apoptosis. Levels of TCTP, which protects cells from the apoptotic cell death, were increased in current smokers. Protein S, which is involved in the inhibition of coagulation and clearance of apoptotic cells was decreased in current smokers. In a complex with C4BP, protein S also prevents excessive complement activation and inflammation on the surface of apoptotic cells. sRAGE inhibits the induction of pro-inflammatory responses caused by the activation of RAGE signalling and decreased levels of sRAGE may contribute to inflammation. Upregulation of pro-inflammatory proteins and cytokines occurs due to oxidative stress and FSTL3 acts by neutralizing the activity of these proteins and induces the production of anti-inflammatory cytokines. Additionally, ROS cause damage to proteins, lipids and DNA and impair protein folding. Increased expression of heat shock proteins in the lungs exposed to cigarette smoke promotes the repair of misfolded proteins. Decreased levels of SPOCK2, which provides protection against influenza virus infection, may contribute to inflammation by making the epithelial cells more susceptible to viral infections. D Changes in the forementioned proteins all contribute to promoting inflammation and our findings suggest an important role of the complement system in this process. A decrease in CD55 and factors H and I, important inhibitors of complement activation, was observed in female current smokers, which could lead to excessive complement activation resulting in the depletion of C3 and C5, and this could be an important initiating step in the pathogenesis of small airway inflammation
